One subsystem of Recon3D flux-consistent model, a genome-scale metabolic model of Homo sapiens, version 3.01: 4 reactions and 7 genes.

- H2O + CoA → Orthophosphate + Dephospho Coenzyme A in the lysosome. Lysosomal Acid Phosphorylase (CoA) (EC 3.1.3.2), encoded by ACP2 or ACP3 or ACP6 or ACP5. PMID 11923312, 11994049. IT. human enzymes overexpressed on E.coli, Pig Liver
- H2O + Pantetheine 4-Phosphate → Orthophosphate + Pantetheine in the cytosol. Phosphatase (Pan4P) (EC 3.1.3.-), no gene assigned. PMID 11923312. IT. human enzymes overexpressed on E.coli
- H2O + Pantetheine → (R)-Pantothenate + Cysteamine in the cytosol. (R)-Pantetheine Amidohydrolase (EC 3.5.1.92), encoded by (VNN1 and VNN2 and VNN3P) or (VNN1 and VNN2 and VNN3P) or (VNN1 and VNN2 and VNN3P) or (VNN1 and VNN3P and VNN2) or (VNN2 and VNN1 and VNN3P) or (VNN1 and VNN3P and VNN2). PMID 10567687, 11491533. EC 3.5.1- KEGG RXN R02973 RM
- H2O + CoA → Orthophosphate + Dephospho Coenzyme A in the extracellular space. Lysosomal Acid Phosphorylase (CoA), no gene assigned.

Genes: ACP2, ACP3, ACP6, ACP5, VNN1, VNN2, VNN3P

Subsystem: CoA catabolism